# N-acetylglucosamine-6-phosphate deacetylase
KEGG ortholog K01443
Symbol: nagA, AMDHD2
EC: 3.5.1.25

Reactions catalysed
  N-Acetyl-D-glucosamine 6-phosphate + H2O <=> D-Glucosamine 6-phosphate + Acetate (R02059)

Pathways
  Amino sugar and nucleotide sugar metabolism (map00520)
  Metabolic pathways (map01100)

Functional classification
  Enzymes > 3. Hydrolases > 3.5  Acting on carbon-nitrogen bonds, other than peptide bonds > 3.5.1  In linear amides > 3.5.1.25  N-acetylglucosamine-6-phosphate deacetylase

Genes in model organisms
  Homo sapiens (human): AMDHD2
  Mus musculus (house mouse): Amdhd2
  Drosophila melanogaster (fruit fly): CG17065
  Caenorhabditis elegans (nematode): F59B2.3
  Escherichia coli K-12 MG1655: nagA
  Bacillus subtilis subsp. subtilis 168: nagA
  Rattus norvegicus (rat): Amdhd2
  Danio rerio (zebrafish): amdhd2
  Mycobacterium tuberculosis H37Rv: nagA
  Pseudomonas aeruginosa PAO1: PA3758

Cross-references
  COG: COG1820
  GO: 0008448

References
  Plumbridge JA. Sequence of the nagBACD operon in Escherichia coli K12 and pattern of transcription within the nag regulon. Mol Microbiol 3:505-15 (1989) PMID:2668691
